Pathway figure: MTORC1 pathway controls cellular metabolism
Paper: Appetite for destruction: the inhibition of glycolysis as a therapy for tuberous sclerosis complex-related tumors. Alfredo Csibi, et al. BMC Biol. 2011;9:69-69. PMC3198763, F2
Text mining of the figure suggests these Homo sapiens genes: HK2, HK1, PFKP, ALDOA, GAPDH, TPI1, PGM1, PGM2, ENO1, PGD, AGPAT5, GDPD1, TALDO1, TKT, FADS2, MVK, HSD17B12, HMGCR, ACSL3, HMGCS1, ACLY, FASN, SLC25A1, GLS, PDK1

Caption: The mTORC1 pathway controls cellular metabolism. The mTORC1 signaling pathway controls metabolic pathways active in proliferating cells. This schematic shows our current understanding of how glycolysis, oxidative phosphorylation, the pentose phosphate pathway (PPP), and glutamine metabolism are interconnected in proliferating cells. The mTORC1 pathway participates in this metabolic rewiring by controlling the expression of genes (depicted in blue) encoding enzymes involved in glycolysis, the PPP, and lipid synthesis. This metabolic control requires the up-regulation of c-Myc and HIF1α (glycolysis), and SREBP1 (lipid biosynthesis and the PPP). mTORC1-dependent metabolic regulation allows for production of both NADPH and intermediates for macromolecular synthesis (depicted in red). c-Myc drives glutamine metabolism, which also supports NADH production.
